Relations of Homo sapiens CDIP1 in Comparative Toxicogenomics Database, through Pathway Commons
Pathway Commons computed the links between genes from records about chemicals. Many just mean that two genes share a chemical or a treatment in the cited papers.

CDIP1 changes the state of CASP3 [PMID 35481549]; IL1B [PMID 35481549]; IL6 [PMID 35481549]; TNF [PMID 35481549].
CDIP1 has its expression controlled by MIR214 [PMID 35481549].
CDIP1 is affected by FR900359 [PMID 37730182]; N(alpha)-methyl-L-tryptophan [PMID 31054353]; N-methyl-4-phenylpyridinium [PMID 35481549]; Resveratrol [PMID 23557933]; aflatoxin B1 [PMID 20106945, 21632981, 21641981, 30157460]; aldehyde [PMID 25014914]; atrazine [PMID 22378314, 25929836]; benzo[a]pyrene [PMID 20106945, 21632981, 27901495, 32234424]; butanal [PMID 26079696]; cisplatin [PMID 27392435]; copper(II) sulfate [PMID 19549813]; cyclosporin A [PMID 21865292, 27989131]; dicrotophos [PMID 28302478]; doxorubicin [PMID 29803840]; ethyl methanesulfonate [PMID 23649840]; formaldehyde [PMID 23649840]; methyl methanesulfonate [PMID 23649840]; paracetamol [PMID 22230336]; pentanal [PMID 26079696]; propanal [PMID 26079696]; prothioconazole [PMID 35048155]; quercetin [PMID 21632981]; silicon dioxide [PMID 25351596].